Organism: Mus musculus

Ligands in cell-cell communication lists:
Agt (Angiotensinogen): listed by NicheNet v1; predicted
Apln (Apelin): listed by NicheNet v1; predicted
Ccl19 (C-C motif chemokine 19): listed by NicheNet v1; predicted
Ccl20 (C-C motif chemokine 20): listed by NicheNet v1; predicted
Ccl21a (C-C motif chemokine 21a): listed by NicheNet v1; predicted
Ccl25 (C-C motif chemokine 25): listed by NicheNet v1; predicted
Ccl28 (C-C motif chemokine 28): listed by NicheNet v1; predicted
Ccl5 (C-C motif chemokine 5): listed by NicheNet v1; predicted
Cort (Cortistatin): listed by NicheNet v1; predicted
Cxcl1 (Growth-regulated alpha protein): listed by NicheNet v1; predicted
Cxcl10 (C-X-C motif chemokine 10): listed by NicheNet v1; predicted
Cxcl11 (C-X-C motif chemokine 11): listed by NicheNet v1; predicted
Cxcl12 (Stromal cell-derived factor 1): listed by NicheNet v1; predicted
Cxcl13 (C-X-C motif chemokine 13): listed by NicheNet v1; predicted
Cxcl16 (C-X-C motif chemokine 16): listed by NicheNet v1; predicted
Cxcl2 (C-X-C motif chemokine 2): listed by NicheNet v1; predicted
Cxcl5 (C-X-C motif chemokine 5): listed by NicheNet v1; predicted
Cxcl9 (C-X-C motif chemokine 9): listed by NicheNet v1; predicted
E2 (made or released through Cyp19a1): listed by CellChatDB v2; Estradiol signalling; non-protein signaling
E2 (made or released through Hsd17b1): listed by CellChatDB v2; Estradiol signalling; non-protein signaling
Estradiol: listed by MEBOCOST; metabolite receptor
Gal (Galanin peptides): listed by NicheNet v1; predicted
Gm13306: listed by NicheNet v1; predicted
Hc: listed by NicheNet v1; predicted
Insl5 (Insulin-like peptide INSL5): listed by NicheNet v1; predicted
Npy (Pro-neuropeptide Y): listed by NicheNet v1; predicted
Pdyn (Proenkephalin-B): listed by NicheNet v1; predicted
Penk (Proenkephalin-A): listed by NicheNet v1; predicted
Pf4 (Platelet factor 4): listed by NicheNet v1; predicted
Pmch (Pro-MCH): listed by NicheNet v1; predicted
Pnoc (Prepronociceptin): listed by NicheNet v1; predicted
Pomc (Pro-opiomelanocortin): listed by NicheNet v1; predicted
Ppbp: listed by NicheNet v1; predicted
Ppy (Pancreatic polypeptide prohormone): listed by NicheNet v1; predicted
Pyy (Peptide YY): listed by NicheNet v1; predicted
Rln3 (Relaxin-3): listed by NicheNet v1; predicted
Saa1 (Serum amyloid A-1 protein): listed by NicheNet v1; predicted
Sst (Somatostatin): listed by NicheNet v1; predicted

Receptor: Gper1
Protein name: G protein-coupled estrogen receptor 1